Regulator: ZFP42 (ZFP42 zinc finger protein)
Species: Homo sapiens
Database: CollecTRI2
Regulator class: DNA-binding transcription factor
Content: signed links from curated resources and from text mining of abstracts (ExTRI2); counts in brackets are statements of an increase or a decrease

Activated targets (6):
- VIM (vimentin): ExTRI2; PMID 31409905
- CCNB1 (cyclin B1): NTNU Curated; PMID 23939908
- MARK2 (microtubule affinity regulating kinase 2): ExTRI2 (2 up, 0 down); PMID 36131186
- CCNB2 (cyclin B2): NTNU Curated; PMID 23939908
- CCND1 (cyclin D1): ExTRI2; PMID 20463961
- ZFP42 (ZFP42 zinc finger protein): TFactS, NTNU Curated; PMID 20232320

Repressed targets (7):
- CDH1 (cadherin 1): ExTRI2; PMID 31409905
- MAP2K3 (mitogen-activated protein kinase kinase 3): ExTRI2, NTNU Curated (0 up, 3 down); PMID 20463961
- MAP2K6 (mitogen-activated protein kinase kinase 6): ExTRI2; PMID 31680287
- RASSF1 (Ras association domain family member 1): ExTRI2 (0 up, 3 down); PMID 34183450
- RLIM (ring finger protein, LIM domain interacting): ExTRI2; PMID 38113263
- SOCS1 (suppressor of cytokine signaling 1): ExTRI2 (0 up, 2 down); PMID 31409905
- SOCS3 (suppressor of cytokine signaling 3): ExTRI2 (0 up, 4 down); PMID 18237746

Targets with no sign in the literature, given a positive sign by the database's default rules (5):
- FAT1 (FAT atypical cadherin 1): ExTRI2; PMID 36179666
- GNAS (GNAS complex locus): ExTRI2; PMID 21233130
- GRTP1 (growth hormone regulated TBC protein 1): ExTRI2; PMID 21641340
- MIR302A (microRNA 302a): GEREDB; PMID 18725401
- PEG3 (paternally expressed 3): ExTRI2; PMID 21233130
